Pathway: D-glycero-D-manno-heptose 7-phosphate biosynthesis
Organism: Klebsiella variicola (strain 342) (Klebsiella pneumoniae)

Class: Carbohydrate biosynthesis

Sub-pathway: D-glycero-alpha-D-manno-heptose 7-phosphate and D-glycero-beta-D-manno-heptose 7-phosphate from sedoheptulose 7-phosphate
Step 1 of 1: Phosphoheptose isomerase, gene gmhA (KPK_4496), UniProt B5Y1F4, EC 5.3.1.28
  2 D-sedoheptulose 7-phosphate = D-glycero-alpha-D-manno-heptose 7-phosphate + D-glycero-beta-D-manno-heptose 7-phosphate [RHEA:27489]
  Cofactors: Zn(2+)
  Location: Cytoplasm
  Function: Catalyzes the isomerization of sedoheptulose 7-phosphate in D-glycero-D-manno-heptose 7-phosphate.
  Evidence for the pathway: by sequence model
